Venn diagram illustrating differential molecular pathways in recGB vs
Intratumoral Heterogeneity and Longitudinal Changes in Gene Expression Predict Differential Drug Sensitivity in Newly Diagnosed and Recurrent Glioblastoma. Ella L. Kim, et al. Cancers (Basel). 2020 Feb;12(2):520. PMC7072286, Figure 6

(A) Venn diagram illustrating differential molecular pathways in recGB vs. ndGB stages for GSCs and GB tissues. (B) Pathway activation profile of the co-stimulatory T-cell signaling pathway in recGB vs. ndGB stages for tissue samples and GSCs. Genes encoding molecular targets for immunotherapeutics (Ipilimumab, Durvalumab) are circled. (C) Pathway activation profile of the DNA damage response pathway in recGB vs. ndGB stages for tissue samples and GSCs. Gene MGMT is circled.

Text mining of the figure suggests these Homo sapiens genes: CTLA4, CD80, CD86, ITK, LCK, CD247, XRCC4, MSH3, MSH2, MBD4, MGMT, HUS1, RAD50, MRE11, TREX2, TREX1, BARD1, BRCA1, ATR, ATM, POLE, KRCC1, MSH6, POLB, CHKA, MDM2, XPA, RAD51, XRCC1, PCNA, ERCC1
